Compound: Sugiol
KEGG compound C21822
Also called: 12-Hydroxyabieta-8,11,13-trien-7-one

## Properties
* Formula: C20H28O2
* Exact mass: 300.2089
* Mol weight: 300.43

## Reactions
* Ferruginol + 2 [Reduced NADPH---hemoprotein reductase] + 2 Oxygen <=> Sugiol + 2 [Oxidized NADPH---hemoprotein reductase] + 3 H2O (R11977, EC 1.14.14.65)
* Sugiol + [Reduced NADPH---hemoprotein reductase] + Oxygen <=> 11-Hydroxysugiol + [Oxidized NADPH---hemoprotein reductase] + H2O (R11988, EC 1.14.14.60)

## Pathways
* Diterpenoid biosynthesis (map00904)
* Biosynthesis of secondary metabolites (map01110)

## Cross-references
* CAS: 511-05-7
